Caption: NO/S-nitrosylation signaling under physiological and pathological conditions in the central nervous system. Physiological activation of NMDA receptors localized at synapses triggers calcium influx through the NMDA receptor-associated ion channel and stimulates nNOS tethered to the NMDA receptor protein complex. Physiological (basal) levels of NO thus produced contribute to normal neuronal functions, e.g., via S-nitrosylation of NMDA receptors (SNO-NMDAR) to prevent their overactivation. Under pathological (neurodegenerative) conditions, excessive activation of extrasynaptic the NMDAR-nNOS pathway (or iNOS expression in glia cells) can lead to overproduction of NO. Under these conditions, excessive generation of ROS can also occur. These pathways cause aberrant SNO-protein formation, such as SNO-GAPDH and SNO-PDI, augmenting pathological processes; in some cases nitrosothiol formation is followed by reaction of the same cysteine residue with ROS to form –SOxH adducts (with × = 1–3).
Paper: Protein S-nitrosylation as a therapeutic target for neurodegenerative diseases. Tomohiro Nakamura, et al. Trends Pharmacol Sci. ;37(1):73-84. PMC4698225, F1
Pathway figure: NO/S-nitrosylation signaling under physiological and pathological conditions in the central nervous system
